[Rab1 protein]-L-serine (cpd42679) in ModelSEED biochemistry

Formed in:
- H2O + [Rab1 protein]-O-phosphocholine-L-serine <=> H+ + Phosphocholine + [Rab1 protein]-L-serine (rxn54023)
Consumed in:
- CDPcholine + [Rab1 protein]-L-serine <=> CMP + H+ + [Rab1 protein]-O-phosphocholine-L-serine (rxn54022)